Candidate Homo sapiens genes, from OCR of the figure and alias matching: GLI1, IHH, DHH, SHH, SMO

Caption: PTCH1 inhibits the activation of Hedgehog signaling pathway.
Paper: The Roles of Hedgehog Signaling Pathway in Radioresistance of Cervical Cancer. Chang Liu, et al. Dose Response. 2019 Oct-Dec;17(4):1559325819885293. PMC6820189, Figure 1
Pathway figure: PTCH1 inhibits the activation of Hedgehog signaling pathway
